Insulin signaling pathway - Homo sapiens (human)
KEGG pathway hsa04910
Organism: Homo sapiens (human) (Eukaryotes > Animals > Mammals > Primates)
Class: Organismal Systems > Endocrine system

Insulin binding to its receptor results in the tyrosine phosphorylation of insulin receptor substrates (IRS) by the insulin receptor tyrosine kinase (INSR). This allows association of IRSs with the regulatory subunit of phosphoinositide 3-kinase (PI3K). PI3K activates 3-phosphoinositide-dependent protein kinase 1 (PDK1), which activates Akt, a serine kinase. Akt in turn deactivates glycogen synthase kinase 3 (GSK-3), leading to activation of glycogen synthase (GYS) and thus glycogen synthesis. Activation of Akt also results in the translocation of GLUT4 vesicles from their intracellular pool to the plasma membrane, where they allow uptake of glucose into the cell. Akt also leads to mTOR-mediated activation of protein synthesis by eIF4 and p70S6K. The translocation of GLUT4 protein is also elicited through the CAP/Cbl/TC10 pathway, once Cbl is phosphorylated by INSR. Other signal transduction proteins interact with IRS including GRB2. GRB2 is part of the cascade including SOS, RAS, RAF and MEK that leads to activation of mitogen-activated protein kinase (MAPK) and mitogenic responses in the form of gene transcription. SHC is another substrate of INSR. When tyrosine phosphorylated, SHC associates with GRB2 and can thus activate the RAS/MAPK pathway independently of IRS-1.

Interactions and regulation
* SORBS1 binds FLOT1/FLOT2.
* RAPGEF1 binds CBL/CBLB.
* RAPGEF1 activates RHOQ.
* CRK/CRKL activates RHOQ.
* EXOC7 binds RHOQ.
* EXOC7 acts indirectly on SLC2A4.
* SLC2A4 is linked to D-Glucose (relation type not given).
* TRIP10 binds RHOQ.
* TRIP10 acts indirectly on SLC2A4.
* SOCS4 group (SOCS4, SOCS1, SOCS2, SOCS3) inhibits INSR by dephosphorylation.
* INSR activates SH2B2, CBL/CBLB, SHC2 group (SHC2, SHC4, SHC3, SHC1) and IRS1/IRS4/IRS2 by phosphorylation.
* SH2B2 activates and inhibits CBL/CBLB.
* IRS1/IRS4/IRS2 activates GRB2 and PIK3CA group (PIK3CA, PIK3CB, PIK3CD, PIK3R1, PIK3R2, PIK3R3, P3R3URF-PIK3R3).
* PIK3CA group activates PRKCI/PRKCZ, PDPK1 and the complex of RPTOR + MTOR via Phosphatidylinositol-3,4,5-trisphosphate.
* PRKCI/PRKCZ indirectly activates SLC2A4.
* PRKCI/PRKCZ acts indirectly on SREBF1.
* SREBF1 indirectly activates ACACA/ACACB, FASN, PKLR and GCK group (GCK, HK1, HK2, HK3, HKDC1).
* PDPK1 activates AKT3/AKT1/AKT2 and RPS6KB1/RPS6KB2 by phosphorylation.
* PDPK1 activates PRKCI/PRKCZ by phosphorylation.
* AKT3/AKT1/AKT2 activates PDE3B and the complex of RPTOR + MTOR by phosphorylation.
* AKT3/AKT1/AKT2 inhibits FOXO1, GSK3B, BAD and TSC2 by phosphorylation.
* AKT3/AKT1/AKT2 acts indirectly on PPP1CA group (PPP1CA, PPP1CB, PPP1CC, PPP1R3A, PPP1R3C, PPP1R3D, PPP1R3B, PPP1R3F, PPP1R3E) and SLC2A4.
* GSK3B inhibits GYS1/GYS2 by phosphorylation.
* GYS1/GYS2 activates Starch.
* FOXO1 dissociates from PPARGC1A.
* FOXO1 induces expression of G6PC1/G6PC2/G6PC3, FBP1/FBP2 and PCK1/PCK2.
* PPP1CA group inhibits CALML6 group (CALML6, CALML5, PHKA1, PHKA2, PHKB, PHKG1, PHKG2, CALM1, CALM2, CALM3, CALML3, CALML4) by dephosphorylation.
* PPP1CA group activates GYS1/GYS2 by dephosphorylation.
* CALML6 group activates PYGB/PYGL/PYGM by phosphorylation.
* PYGB/PYGL/PYGM inhibits Starch.
* PDE3B inhibits 3',5'-Cyclic AMP.
* 3',5'-Cyclic AMP activates PRKACA group (PRKACA, PRKACB, PRKACG, PRKAR1A, PRKAR1B, PRKAR2A, PRKAR2B).
* PRKACA group activates LIPE by phosphorylation.
* The complex of RPTOR + MTOR activates RPS6KB1/RPS6KB2 by phosphorylation.
* The complex of RPTOR + MTOR inhibits EIF4EBP1 by phosphorylation.
* EIF4EBP1 inhibits EIF4E/EIF4E1B/EIF4E2.
* RPS6KB1/RPS6KB2 activates RPS6.
* GRB2 activates SOS1/SOS2.
* SOS1/SOS2 activates HRAS/KRAS/NRAS.
* HRAS/KRAS/NRAS activates ARAF/RAF1/BRAF.
* ARAF/RAF1/BRAF activates MAP2K1/MAP2K2 by phosphorylation.
* MAP2K1/MAP2K2 activates MAPK1/MAPK3 by phosphorylation.
* MAPK1/MAPK3 activates MKNK2/MKNK1 and ELK1 by phosphorylation.
* MKNK2/MKNK1 activates EIF4E/EIF4E1B/EIF4E2 by phosphorylation.
* SHC2 group activates GRB2.
* PTPN1 inhibits INSR and IRS1/IRS4/IRS2 by dephosphorylation.
* INPPL1 inhibits Phosphatidylinositol-3,4,5-trisphosphate.
* INPP5A inhibits Phosphatidylinositol-3,4,5-trisphosphate.
* C2CD5 acts indirectly on SLC2A4.
* TBC1D4 acts indirectly on SLC2A4.
* PRKAG2 group (PRKAG2, PRKAG3, PRKAA1, PRKAA2, PRKAB1, PRKAB2, PRKAG1) inhibits ACACA/ACACB by phosphorylation.
* INS activates INSR.
* MAPK8/MAPK9/MAPK10 inhibits IRS1/IRS4/IRS2 by phosphorylation.
* IKBKB inhibits IRS1/IRS4/IRS2 by phosphorylation.
* PTPRF inhibits INSR and IRS1/IRS4/IRS2 by dephosphorylation.
* PTPRF acts indirectly on SHC2 group.
* The complex of TSC2 + TSC1 inhibits RHEB.
* RHEB activates the complex of RPTOR + MTOR.

Genes
* AKT3 (10000): AKT serine/threonine kinase 3 [K04456; EC 2.7.11.1]
* FLOT1 (10211): flotillin 1 [K07192]
* SORBS1 (10580): sorbin and SH3 domain containing 1 [K06086]
* SH2B2 (10603): SH2B adaptor protein 2 [K07193]
* PPARGC1A (10891): PPARG coactivator 1 alpha [K07202]
* P3R3URF-PIK3R3 (110117499): P3R3URF-PIK3R3 readthrough [K02649]
* SOCS4 (122809): suppressor of cytokine signaling 4 [K04697]
* CRK (1398): CRK proto-oncogene, adaptor protein [K04438]
* CRKL (1399): CRK like proto-oncogene, adaptor protein [K04438]
* CALML6 (163688): calmodulin like 6 [K02183]
* EIF4E (1977): eukaryotic translation initiation factor 4E [K03259]
* EIF4EBP1 (1978): eukaryotic translation initiation factor 4E binding protein 1 [K07205]
* ELK1 (2002): ETS transcription factor ELK1 [K04375]
* AKT1 (207): AKT serine/threonine kinase 1 [K04456; EC 2.7.11.1]
* AKT2 (208): AKT serine/threonine kinase 2 [K04456; EC 2.7.11.1]
* FASN (2194): fatty acid synthase [K00665; EC 2.3.1.85]
* FBP1 (2203): fructose-bisphosphatase 1 [K03841; EC 3.1.3.11]
* FOXO1 (2308): forkhead box O1 [K07201]
* FLOT2 (2319): flotillin 2 [K07192]
* EXOC7 (23265): exocyst complex component 7 [K07195]
* RHOQ (23433): ras homolog family member Q [K07194]
* MTOR (2475): mechanistic target of rapamycin kinase [K07203; EC 2.7.11.1]
* EIF4E1B (253314): eukaryotic translation initiation factor 4E family member 1B [K03259]
* G6PC1 (2538): glucose-6-phosphatase catalytic subunit 1 [K01084; EC 3.1.3.9]
* SHC2 (25759): SHC adaptor protein 2 [K06279, K17447]
* GCK (2645): glucokinase [K12407; EC 2.7.1.2]
* MKNK2 (2872): MAPK interacting serine/threonine kinase 2 [K04372; EC 2.7.11.1]
* GRB2 (2885): growth factor receptor bound protein 2 [K04364]
* RAPGEF1 (2889): Rap guanine nucleotide exchange factor 1 [K06277]
* GSK3B (2932): glycogen synthase kinase 3 beta [K03083; EC 2.7.11.26]
* GYS1 (2997): glycogen synthase 1 [K00693; EC 2.4.1.11]
* GYS2 (2998): glycogen synthase 2 [K00693; EC 2.4.1.11]
* HK1 (3098): hexokinase 1 [K00844; EC 2.7.1.1]
* HK2 (3099): hexokinase 2 [K00844; EC 2.7.1.1]
* ACACA (31): acetyl-CoA carboxylase alpha [K11262; EC 6.4.1.2, 6.3.4.14, 2.1.3.15]
* HK3 (3101): hexokinase 3 [K00844; EC 2.7.1.1]
* ACACB (32): acetyl-CoA carboxylase beta [K01946, K11262; EC 6.4.1.2, 6.3.4.14, 2.1.3.15, 6.4.1.2, 6.3.4.14, 2.1.3.15]
* HRAS (3265): HRas proto-oncogene, GTPase [K02833]
* IKBKB (3551): inhibitor of nuclear factor kappa B kinase subunit beta [K07209; EC 2.7.11.10]
* INS (3630): insulin [K04526]
* INPP5A (3632): inositol polyphosphate-5-phosphatase A [K01106; EC 3.1.3.56]
* INPPL1 (3636): inositol polyphosphate phosphatase like 1 [K15909; EC 3.1.3.86]
* INSR (3643): insulin receptor [K04527; EC 2.7.10.1]
* IRS1 (3667): insulin receptor substrate 1 [K16172]
* ARAF (369): A-Raf proto-oncogene, serine/threonine kinase [K08845; EC 2.7.11.1]
* KRAS (3845): KRAS proto-oncogene, GTPase [K07827]
* LIPE (3991): lipase E, hormone sensitive type [K07188; EC 3.1.1.79]
* SHC4 (399694): SHC adaptor protein 4 [K06279, K17449]
* NRAS (4893): NRAS proto-oncogene, GTPase [K07828]
* PCK1 (5105): phosphoenolpyruvate carboxykinase 1 [K01596; EC 4.1.1.32]
* PCK2 (5106): phosphoenolpyruvate carboxykinase 2, mitochondrial [K01596; EC 4.1.1.32]
* PDE3B (5140): phosphodiesterase 3B [K13296; EC 3.1.4.17]
* PRKAG2 (51422): protein kinase AMP-activated non-catalytic subunit gamma 2 [K07200]
* PDPK1 (5170): 3-phosphoinositide dependent protein kinase 1 [K06276; EC 2.7.11.1]
* CALML5 (51806): calmodulin like 5 [K02183]
* PHKA1 (5255): phosphorylase kinase regulatory subunit alpha 1 [K07190]
* PHKA2 (5256): phosphorylase kinase regulatory subunit alpha 2 [K07190]
* PHKB (5257): phosphorylase kinase regulatory subunit beta [K07190]
* PHKG1 (5260): phosphorylase kinase catalytic subunit gamma 1 [K00871; EC 2.7.11.19]
* PHKG2 (5261): phosphorylase kinase catalytic subunit gamma 2 [K00871; EC 2.7.11.19]
* PIK3CA (5290): phosphatidylinositol-4,5-bisphosphate 3-kinase catalytic subunit alpha [K00922; EC 2.7.1.153]
* PIK3CB (5291): phosphatidylinositol-4,5-bisphosphate 3-kinase catalytic subunit beta [K00922; EC 2.7.1.153]
* PIK3CD (5293): phosphatidylinositol-4,5-bisphosphate 3-kinase catalytic subunit delta [K00922; EC 2.7.1.153]
* PIK3R1 (5295): phosphoinositide-3-kinase regulatory subunit 1 [K02649]
* PIK3R2 (5296): phosphoinositide-3-kinase regulatory subunit 2 [K02649]
* PKLR (5313): pyruvate kinase L/R [K12406; EC 2.7.1.40]
* SHC3 (53358): SHC adaptor protein 3 [K06279, K17448]
* PRKAG3 (53632): protein kinase AMP-activated non-catalytic subunit gamma 3 [K07200]
* PPP1CA (5499): protein phosphatase 1 catalytic subunit alpha [K06269; EC 3.1.3.16]
* PPP1CB (5500): protein phosphatase 1 catalytic subunit beta [K06269; EC 3.1.3.16]
* PPP1CC (5501): protein phosphatase 1 catalytic subunit gamma [K06269; EC 3.1.3.16]
* PPP1R3A (5506): protein phosphatase 1 regulatory subunit 3A [K07189]
* PPP1R3C (5507): protein phosphatase 1 regulatory subunit 3C [K07189]
* PPP1R3D (5509): protein phosphatase 1 regulatory subunit 3D [K07189]
* PRKAA1 (5562): protein kinase AMP-activated catalytic subunit alpha 1 [K07198; EC 2.7.11.31]
* PRKAA2 (5563): protein kinase AMP-activated catalytic subunit alpha 2 [K07198; EC 2.7.11.31]
* PRKAB1 (5564): protein kinase AMP-activated non-catalytic subunit beta 1 [K07199]
* PRKAB2 (5565): protein kinase AMP-activated non-catalytic subunit beta 2 [K07199]
* PRKACA (5566): protein kinase cAMP-activated catalytic subunit alpha [K04345; EC 2.7.11.11]
* PRKACB (5567): protein kinase cAMP-activated catalytic subunit beta [K04345; EC 2.7.11.11]
* PRKACG (5568): protein kinase cAMP-activated catalytic subunit gamma [K04345; EC 2.7.11.11]
* PRKAG1 (5571): protein kinase AMP-activated non-catalytic subunit gamma 1 [K07200]
* PRKAR1A (5573): protein kinase cAMP-dependent type I regulatory subunit alpha [K04739]
* PRKAR1B (5575): protein kinase cAMP-dependent type I regulatory subunit beta [K04739]
* PRKAR2A (5576): protein kinase cAMP-dependent type II regulatory subunit alpha [K04739]
* PRKAR2B (5577): protein kinase cAMP-dependent type II regulatory subunit beta [K04739]
* PRKCI (5584): protein kinase C iota [K06069; EC 2.7.11.13]
* PRKCZ (5590): protein kinase C zeta [K06069, K18952; EC 2.7.11.13, 2.7.11.13]
* MAPK1 (5594): mitogen-activated protein kinase 1 [K04371; EC 2.7.11.24]
* MAPK3 (5595): mitogen-activated protein kinase 3 [K04371; EC 2.7.11.24]
* MAPK8 (5599): mitogen-activated protein kinase 8 [K04440; EC 2.7.11.24]
* MAPK9 (5601): mitogen-activated protein kinase 9 [K04440; EC 2.7.11.24]
* MAPK10 (5602): mitogen-activated protein kinase 10 [K04440; EC 2.7.11.24]
* MAP2K1 (5604): mitogen-activated protein kinase kinase 1 [K04368; EC 2.7.12.2]
* MAP2K2 (5605): mitogen-activated protein kinase kinase 2 [K04369; EC 2.7.12.2]
* BAD (572): BCL2 associated agonist of cell death [K02158]
* RPTOR (57521): regulatory associated protein of MTOR complex 1 [K07204]
* PTPN1 (5770): protein tyrosine phosphatase non-receptor type 1 [K05696; EC 3.1.3.48]
* G6PC2 (57818): glucose-6-phosphatase catalytic subunit 2 [K01084; EC 3.1.3.9]
* PTPRF (5792): protein tyrosine phosphatase receptor type F [K05695; EC 3.1.3.48]
* PYGB (5834): glycogen phosphorylase B [K00688; EC 2.4.1.1]
* PYGL (5836): glycogen phosphorylase L [K00688; EC 2.4.1.1]
* PYGM (5837): glycogen phosphorylase, muscle associated [K00688; EC 2.4.1.1]
* RAF1 (5894): Raf-1 proto-oncogene, serine/threonine kinase [K04366; EC 2.7.11.1]
* RHEB (6009): Ras homolog, mTORC1 binding [K07208]
* RPS6 (6194): ribosomal protein S6 [K02991]
* RPS6KB1 (6198): ribosomal protein S6 kinase B1 [K04688; EC 2.7.11.1]
* RPS6KB2 (6199): ribosomal protein S6 kinase B2 [K04688; EC 2.7.11.1]
* SHC1 (6464): SHC adaptor protein 1 [K06279]
* SLC2A4 (6517): solute carrier family 2 member 4 [K07191]
* SOS1 (6654): SOS Ras/Rac guanine nucleotide exchange factor 1 [K03099]
* SOS2 (6655): SOS Ras/Rho guanine nucleotide exchange factor 2 [K03099]
* SREBF1 (6720): sterol regulatory element binding transcription factor 1 [K07197]
* BRAF (673): B-Raf proto-oncogene, serine/threonine kinase [K04365; EC 2.7.11.1]
* TSC1 (7248): TSC complex subunit 1 [K07206]
* TSC2 (7249): TSC complex subunit 2 [K07207]
* PPP1R3B (79660): protein phosphatase 1 regulatory subunit 3B [K07189]
* CALM1 (801): calmodulin 1 [K02183]
* HKDC1 (80201): hexokinase domain containing 1 [K00844; EC 2.7.1.1]
* CALM2 (805): calmodulin 2 [K02183]
* CALM3 (808): calmodulin 3 [K02183]
* CALML3 (810): calmodulin like 3 [K02183]
* IRS4 (8471): insulin receptor substrate 4 [K17446]
* PIK3R3 (8503): phosphoinositide-3-kinase regulatory subunit 3 [K02649]
* MKNK1 (8569): MAPK interacting serine/threonine kinase 1 [K04372; EC 2.7.11.1]
* SOCS1 (8651): suppressor of cytokine signaling 1 [K04694]
* IRS2 (8660): insulin receptor substrate 2 [K07187]
* CBL (867): Cbl proto-oncogene [K04707; EC 2.3.2.27]
* CBLB (868): Cbl proto-oncogene B [K04707, K22517; EC 2.3.2.27, 2.3.2.27]
* FBP2 (8789): fructose-bisphosphatase 2 [K03841; EC 3.1.3.11]
* SOCS2 (8835): suppressor of cytokine signaling 2 [K04695]
* PPP1R3F (89801): protein phosphatase 1 regulatory subunit 3F [K17453]
* SOCS3 (9021): suppressor of cytokine signaling 3 [K04696]
* PPP1R3E (90673): protein phosphatase 1 regulatory subunit 3E [K07189]
* CALML4 (91860): calmodulin like 4 [K02183]
* G6PC3 (92579): glucose-6-phosphatase catalytic subunit 3 [K01084; EC 3.1.3.9]
* TRIP10 (9322): thyroid hormone receptor interactor 10 [K07196]
* EIF4E2 (9470): eukaryotic translation initiation factor 4E family member 2 [K03259]
* C2CD5 (9847): C2 calcium dependent domain containing 5
* TBC1D4 (9882): TBC1 domain family member 4 [K17902]

Compounds on the reference map, across all species
D-Glucose; Starch; 3',5'-Cyclic AMP; Phosphatidylinositol-3,4,5-trisphosphate

Network elements
* INS-AKT signaling pathway (N01708): INS -> INSR -> IRS -> PI3K

Drugs
* Insulin (JAN/USP); Buformin (USAN/INN); Metformin hydrochloride (JP18/USP); Bucladesine sodium (JAN); Cilostazol (JP18/USP/INN); Buformin hydrochloride (JP18); Insulin human (USP/INN); Insulin glargine (USAN/INN); Ertiprotafib (USAN/INN); Insulin aspart (USP/INN); Insulin lispro (USP/INN); Ingliforib (USAN/INN); Insulin detemir (USAN/INN); Insulin glulisine (USAN/INN); Insulin human, isophane (USP); Insulin human zinc (USP); Insulin human zinc, extended (USP); Insulin I 125 (USAN); Insulin I 131 (USAN); Insulin, dalanated (USAN); Insulin, isophane (USP); Insulin, neutral (USAN); Insulin zinc, extended (USP); Insulin zinc, prompt (USP); Insulin zinc (USP); Metformin (USAN/INN); Proinsulin human (USAN); Bucladesine (INN); Insulin injection, biphasic isophane (BAN); Phenformin (BAN); Phenformin hydrochloride; Insulin degludec (USAN/INN); Insulin peglispro (USAN/INN); Insulin glargine and lixisenatide; Insulin degludec and liraglutide; Firsocostat (USAN/INN); Clesacostat (USAN); Clesacostat tromethamine (USAN); Elraglusib (USAN); Insulin icodec (USAN/INN); Ersodetug (USAN/INN)

Related pathways
* Glycolysis / Gluconeogenesis; Fatty acid biosynthesis; Starch and sucrose metabolism; MAPK signaling pathway; Phosphatidylinositol signaling system; Apoptosis

References
* Ogawa W and Kasuga M. [Mechanism of insulin action and diabetes mellitus] Seikagaku 75:1332-44 (2003)
* Bevan P. Insulin signalling. J Cell Sci 114:1429-30 (2001)
* Kanzaki M and Pessin JE. Insulin signaling: GLUT4 vesicles exit via the exocyst. Curr Biol 13:R574-6 (2003) doi:10.1016/S0960-9822(03)00478-0
* Moodie SA et al. Identification of the APS protein as a novel insulin receptor substrate. J Biol Chem 274:11186-93 (1999) doi:10.1074/jbc.274.16.11186
* Gual P et al. Positive and negative regulation of insulin signaling through IRS-1 phosphorylation. Biochimie 87:99-109 (2005) doi:10.1016/j.biochi.2004.10.019
* Le Good JA et al. Protein kinase C isotypes controlled by phosphoinositide 3-kinase through the protein kinase PDK1. Science 281:2042-5 (1998) PMID:9748166
* Saltiel AR and Kahn CR. Insulin signalling and the regulation of glucose and lipid metabolism. Nature 414:799-806 (2001) doi:10.1038/414799a
* Inoki K et al. Dysregulation of the TSC-mTOR pathway in human disease. Nat Genet 37:19-24 (2005) doi:10.1038/ng1494
* Ruggero D and Sonenberg N. The Akt of translational control. Oncogene 24:7426-34 (2005) doi:10.1038/sj.onc.1209098
* Nave BT et al. Mammalian target of rapamycin is a direct target for protein kinase B: identification of a convergence point for opposing effects of insulin and amino-acid deficiency on protein translation. Biochem J 344 Pt 2:427-31 (1999) doi:10.1042/bj3440427
* Pullen N et al. Phosphorylation and activation of p70s6k by PDK1. Science 279:707-10 (1998) PMID:9445476
* Ogawa W et al. Role of binding proteins to IRS-1 in insulin signalling. Mol Cell Biochem 182:13-22 (1998) PMID:9609110
* Ceresa BP and Pessin JE. Insulin regulation of the Ras activation/inactivation cycle. Mol Cell Biochem 182:23-9 (1998) PMID:9609111
* Pollak MN et al. Insulin-like growth factors and neoplasia. Nat Rev Cancer 4:505-18 (2004) doi:10.1038/nrc1387
* Datta SR et al. Akt phosphorylation of BAD couples survival signals to the cell-intrinsic death machinery. Cell 91:231-41 (1997) PMID:9346240
* Ferre P and Foufelle F. SREBP-1c transcription factor and lipid homeostasis: clinical perspective. Horm Res 68:72-82 (2007) doi:10.1159/000100426
* Raghow R et al. SREBPs: the crossroads of physiological and pathological lipid homeostasis. Trends Endocrinol Metab 19:65-73 (2008) doi:10.1016/j.tem.2007.10.009
* Clement S et al. The lipid phosphatase SHIP2 controls insulin sensitivity. Nature 409:92-7 (2001) doi:10.1038/35051094
* Backers K et al. The termination of PI3K signalling by SHIP1 and SHIP2 inositol 5-phosphatases. Adv Enzyme Regul 43:15-28 (2003) doi:10.1016/S0065-2571(02)00043-2
